Organism: Bacillus cereus ATCC 14579
Source: RegPrecise 3
Regulator type: RNA regulatory element
Size: 1 genes in 1 operons
Method: comparative genomics reconstruction; positions are relative to the first gene's start codon

Regulated operons:
- serS. Element: TAAGCGTGTTGATAG... at -272 (score 142.2). Genes: serS (BC0017): Seryl-tRNA synthetase (EC 6.1.1.11).

Regulon: T-box(Ser) regulon
Biological process: Amino acid metabolism
Effector: Ser-tRNA
Regulator family: RF00230
Regulog: T-box(Ser) - Bacillales
